# SCF(TIR1) ubiquitin ligase complex, variant CUL2-RBX1B-ASK17
Organism: Arabidopsis thaliana
Complex Portal accession: CPX-1594
Also called: CRL1 complex; Cullin-RING Ligase 1 complex; Cullin-RING ubiquitin Ligase 1 complex; Cullin-Really Interesting New Gene E3 Ligase 1; Cullin-RING E3 ubiquitin ligase 1; SCF-TIR1 ubiquitin-ligase complex
Assembly: Heterotetramer

SCF-TIR1 is a member of the SCF (Skp1-Cullin-F-box) E3 ubiquitin ligase family, which catalyse the last step of ubiquitination cascade, promoting transfer of ubiquitin from an E2 enzyme to form a covalent bond with a substrate lysine. It perceives auxin signal and degrades Aux/IAA transcription repressors.

Properties: CUL2 is elongated and functions as a scaffold in the complex. ASK17 binds to the N-terminal region of CUL2 and acts as an adapter recruiting the F-box protein TIR1 which binds to indole-3-acetic acid (IAA) and the substrate, Aux/IAA transcription repressors. RBX1B binds to the C-terminal cullin-homology domain of CUL2 and recruits E2 enzyme. The leucine-rich repeat domain of TIR1 contains an inositol hexakisphosphate co-factor and recognizes auxin and the Aux/IAA polypeptide substrate through a single surface pocket. Anchored to the base of the TIR1 pocket, auxin binds to a partially promiscuous site. Docked on top of auxin, the Aux/IAA substrate peptide occupies the rest of the TIR1 pocket and completely encloses the hormone-binding site. By filling in a hydrophobic cavity at the protein interface, auxin enhances the TIR1-substrate interactions by acting as a molecular glue.

Gene Ontology: response to auxin (GO:0009733); SCF ubiquitin ligase complex (GO:0019005); auxin-activated signaling pathway (GO:0009734)

Components:
myo-inositol hexakisphosphate (CHEBI:17401), 1 copy
zinc(2+) (CHEBI:29105), 3 copies
TIR1 (Protein TRANSPORT INHIBITOR RESPONSE 1, UniProt Q570C0), 1 copy
RBX1B (RING-box protein 1b, UniProt Q9M2B0), 1 copy
ASK17 (SKP1-like protein 17, UniProt Q9SL65), 1 copy
CUL2 (Cullin-2, UniProt Q9SRZ0), 1 copy

Ligands: indole-3-acetic acid (IAA) (CHEBI:16411)
EC: 2.3.2.27
Evidence: biological system reconstruction evidence based on inference from background scientific knowledge used in manual assertion (ECO:0005547)
References: PMID 21554755, PMID 17410169